Pathway: polypeptide chain elongation
Organism: Escherichia coli O157:H7 (strain EC4115 / EHEC)

Class: Protein biosynthesis

Member: Elongation factor P, gene efp (ECH74115_5663), UniProt B5Z2F6
  Location: Cytoplasm
  Function: Involved in peptide bond synthesis. Alleviates ribosome stalling that occurs when 3 or more consecutive Pro residues or the sequence PPG is present in a protein, possibly by augmenting the peptidyl transferase activity of the ribosome. Modification of Lys-34 is required for alleviation.
  Evidence for the pathway: by sequence model
Member: Elongation factor protein EfpL, gene efpL (ECH74115_3309), UniProt B5YWW4
  Location: Cytoplasm
  Function: Involved in peptide bond synthesis. Alleviates ribosome stalling at di-proline-containing sequences; in rare cases stalled nascent peptides lacking di-Pro can also be rescued.
  Evidence for the pathway: by sequence model
